MSH4: pathway-derived functional interactions
Reactome functional interaction network. Organism: Homo sapiens.

MSH4 is functionally linked, without direction, to [same complex, shared input] ATM, BLM, BRCA2, CDK4, MSH5, RPA1, RPA2, RPA3, TOP3A.
MSH4 is functionally linked, without direction, to [shared input] CDK2, DMC1, H2AX, H3-4, H4C1, MLH1, MLH3, RAD51.